A drug

[Properties]
* Formula: C6H8ClN7O
* Exact mass: 229.0479
* Mol weight: 229.63

[Efficacy]
* Diuretic, Epithelial sodium channel blocker

[Targets]
* SCNN1

[Pathways of the targets]
* Aldosterone-regulated sodium reabsorption (hsa04960)

[Class]
* Cardiovascular agent
* DG01885  Potassium-sparing diuretic

Name of this drug: Amiloride (INN)
KEGG drug D07447
Also called: Amiclaran (TN)

[Classification]
* Anatomical Therapeutic Chemical (ATC) classification > C CARDIOVASCULAR SYSTEM > C03 DIURETICS > C03D ALDOSTERONE ANTAGONISTS AND OTHER POTASSIUM-SPARING AGENTS > C03DB Other potassium-sparing agents > C03DB01 Amiloride
* Drug groups > Cardiovascular agent > DG01885  Potassium-sparing diuretic > DG00275  Amiloride
* Target-based classification of drugs > Ion channels > Ligand-gated ion channels > Epithelial sodium channel (SCNN) > SCNN1

[Comment]
* potassium-sparing diuretic
* Same as: C06821
* ATC code: C03DB01
* Chemical structure group: DG00275
* Product (DG00275): D00649<US>

[Cross-references]
* CAS: 2609-46-3
* PubChem: 51091778
* PDB-CCD: AMR[PDBj]
* LigandBox: D07447
* NIKKAJI: J9.514A
